Organism: Homo sapiens

Ligands in cell-cell communication lists:
- CDH12 (Cadherin-12): listed by NicheNet v1; predicted
- CDH6 (Cadherin-6): listed by NicheNet v1; predicted

Receptor: CDH18
Protein name: Cadherin-18